Pathway figure: Metabolic engineering strategies
Paper: Improved production of fatty acid ethyl esters in Saccharomyces cerevisiae through up-regulation of the ethanol degradation pathway and expression of the heterologous phosphoketolase pathway. Bouke Wim de Jong, et al. Microb Cell Fact. 2014;13:39-39. PMC3995654, F1

Caption: Overview of metabolic engineering strategies. A. Schematic metabolic pathways describing the (over-)expression of the ethanol degradation pathway and the phosphoketolase pathway. The genes of interest are: xpkA (xylulose-5-phosphate phosphoketolase), ack (acetate kinase), pta (phosphotransacetylase), ADH2 (alcohol dehydrogenase 2), ALD6 (acetaldehyde dehydrogenase), acsSEL641P (acetyl-CoA synthetase) and ws2 (wax ester synthase). B. Stoichiometric equations for the conversion of glucose to the product of interest, FAEE, via either the EMP pathway or the combination of PP and PHK pathway. For convenience it was assumed that the acyl-CoA chain was unsaturated and 16 carbons long. Abbreviations: ADP (adenosine diphosphate), NAD+ (nicotinamide adenine dinucleotide), NADPH (nicotinamide adenine dinucleotide phosphate hydrogenase), ATP (adenosine triphosphate), NADH (nicotinamide adenine dinucleotide hydrogenase), NADP+ (nicotinamide adenine dinucleotide phosphate).
